Gabbr2
Organism: Mus musculus
Protein name: Gamma-aminobutyric acid type B receptor subunit 2

Ligands in cell-cell communication lists:
- Gnb3 (Guanine nucleotide-binding protein G(I)/G(S)/G(T) subunit beta-3): listed by Cain 2020, LIANA mouse consensus, OmniPath ligrecextra, Skelly 2018; PMID 32196115
- Agt (Angiotensinogen): listed by NicheNet v1; predicted
- Apln (Apelin): listed by NicheNet v1; predicted
- Ccl19 (C-C motif chemokine 19): listed by NicheNet v1; predicted
- Ccl20 (C-C motif chemokine 20): listed by NicheNet v1; predicted
- Ccl21a (C-C motif chemokine 21a): listed by NicheNet v1; predicted
- Ccl25 (C-C motif chemokine 25): listed by NicheNet v1; predicted
- Ccl28 (C-C motif chemokine 28): listed by NicheNet v1; predicted
- Ccl5 (C-C motif chemokine 5): listed by NicheNet v1; predicted
- Cort (Cortistatin): listed by NicheNet v1; predicted
- Cxcl1 (Growth-regulated alpha protein): listed by NicheNet v1; predicted
- Cxcl10 (C-X-C motif chemokine 10): listed by NicheNet v1; predicted
- Cxcl11 (C-X-C motif chemokine 11): listed by NicheNet v1; predicted
- Cxcl12 (Stromal cell-derived factor 1): listed by NicheNet v1; predicted
- Cxcl13 (C-X-C motif chemokine 13): listed by NicheNet v1; predicted
- Cxcl16 (C-X-C motif chemokine 16): listed by NicheNet v1; predicted
- Cxcl2 (C-X-C motif chemokine 2): listed by NicheNet v1; predicted
- Cxcl5 (C-X-C motif chemokine 5): listed by NicheNet v1; predicted
- Cxcl9 (C-X-C motif chemokine 9): listed by NicheNet v1; predicted
- GABA (made or released through Gad1+Gad2+Slc32a1): listed by NeuronChatDB; Neurotransmitter
- Gal (Galanin peptides): listed by NicheNet v1; predicted
- Gm13306: listed by NicheNet v1; predicted
- Hc: listed by NicheNet v1; predicted
- Insl5 (Insulin-like peptide INSL5): listed by NicheNet v1; predicted
- Npy (Pro-neuropeptide Y): listed by NicheNet v1; predicted
- Pdyn (Proenkephalin-B): listed by NicheNet v1; predicted
- Penk (Proenkephalin-A): listed by NicheNet v1; predicted
- Pf4 (Platelet factor 4): listed by NicheNet v1; predicted
- Pmch (Pro-MCH): listed by NicheNet v1; predicted
- Pnoc (Prepronociceptin): listed by NicheNet v1; predicted
- Pomc (Pro-opiomelanocortin): listed by NicheNet v1; predicted
- Ppbp: listed by NicheNet v1; predicted
- Ppy (Pancreatic polypeptide prohormone): listed by NicheNet v1; predicted
- Pyy (Peptide YY): listed by NicheNet v1; predicted
- Rln3 (Relaxin-3): listed by NicheNet v1; predicted
- Saa1 (Serum amyloid A-1 protein): listed by NicheNet v1; predicted
- Slc32a1+Gad1: listed by CellChatDB v2; GABA-B signalling; non-protein signaling; PMID 32871173, 30541966
- Slc32a1+Gad2: listed by CellChatDB v2; GABA-B signalling; non-protein signaling; PMID 32871173, 30541966
- Slc6a1+Gad1: listed by CellChatDB v2; GABA-B signalling; non-protein signaling; PMID 32871173, 30541966
- Slc6a1+Gad2: listed by CellChatDB v2; GABA-B signalling; non-protein signaling; PMID 32871173, 30541966
- Slc6a11+Gad1: listed by CellChatDB v2; GABA-B signalling; non-protein signaling; PMID 32871173, 30541966
- Slc6a11+Gad2: listed by CellChatDB v2; GABA-B signalling; non-protein signaling; PMID 32871173, 30541966
- Slc6a12+Gad1: listed by CellChatDB v2; GABA-B signalling; non-protein signaling; PMID 32871173, 30541966
- Slc6a12+Gad2: listed by CellChatDB v2; GABA-B signalling; non-protein signaling; PMID 32871173, 30541966
- Slc6a13+Gad1: listed by CellChatDB v2; GABA-B signalling; non-protein signaling; PMID 32871173, 30541966
- Slc6a13+Gad2: listed by CellChatDB v2; GABA-B signalling; non-protein signaling; PMID 32871173, 30541966
- Slc6a6+Gad1: listed by CellChatDB v2; GABA-B signalling; non-protein signaling; PMID 32871173, 30541966
- Slc6a6+Gad2: listed by CellChatDB v2; GABA-B signalling; non-protein signaling; PMID 32871173, 30541966
- Slc6a8+Gad1: listed by CellChatDB v2; GABA-B signalling; non-protein signaling; PMID 32871173, 30541966
- Slc6a8+Gad2: listed by CellChatDB v2; GABA-B signalling; non-protein signaling; PMID 32871173, 30541966
- Sst (Somatostatin): listed by NicheNet v1; predicted
- gamma-Aminobutyric acid: listed by MEBOCOST; metabolite receptor; PMID 30610899